Slc2a3: innate immunity interactions
Curated in InnateDB. Organism: Mus musculus.

Irf4 interacts with Slc2a3 (physical association; Slc2a3 dna). chromatin immunoprecipitation assay, CD8-positive, alpha-beta T cell, spleen, PMID 24056747